Caption: The spermidine–trypanothione biosynthetic pathway. Down-regulation of spermidine synthesis leads to reduced suramin efficacy (). ODC, ornithine decarboxylase; SAM, S-adenosylmethionine; dcSAM, decarboxylated S-adenosylmethionine; SAMdc, S-adenosylmethionine decarboxylase; SpSyn, spermidine synthase.
Paper: Ornithine uptake and the modulation of drug sensitivity in Trypanosoma brucei. Juan P. Macedo, et al. FASEB J. 2017 Oct;31(10):4649-4660. PMC5602898, Figure 1
Pathway figure: The spermidine–trypanothione biosynthetic pathway
